MNXR122400: RXN-8607.c

Reaction: diphosphate + rotundene = (2E,6E)-farnesyl diphosphate
Mass and charge balanced.
Compounds:
- diphosphate (MNXM11; chebi:33019), HO7P2, charge -3, SMILES [H]OP(=O)([O-])OP(=O)([O-])[O-]
- rotundene (MNXM21629; metacycM:CPD-8811), C15H24, charge 0, SMILES CC1=CC2(C)CCC1CC1C(C)CCC12
- (2E,6E)-farnesyl diphosphate (MNXM1363833; chebi:175763), C15H25O7P2, charge -3, SMILES CC(C)=CCC/C(C)=C/CC/C(C)=C/COP(=O)([O-])OP(=O)([O-])[O-]
EC numbers: 4.2.3; 4.2.3.-

The same reaction in each source database:
- MetaCyc RXN-8607: (2E,6E)-farnesyl diphosphate => rotundene + diphosphate
- ModelSEED rxn25034 (RXN-8607.c): Farnesyldiphosphate = PPi + H+ + rotundene
